Kinetic measurements of one enzymatic reaction
Staphylococcus aureus: phospho-N-acetylmuramoyl-pentapeptide-transferase (EC 2.7.8.13), mraY (Q5HGP9). Source: On the specificity of phospho-N-acetylmuramyl-pentapeptide translocase. The peptide subunit of uridine diphosphate-N-actylmuramyl-pentapeptide (PMID 4208473).
  forward direction; rate law Michaelis-Menten; pH 7.8, 25 °C; Km(UDP-N-acetylmuramoyl-glycyl-D-glutamyl-L-lysyl-L-alanyl-D-alanine) 0.0005 M, Vmax 2.833e-12 mol/s, concentration(UDP-N-acetylmuramoyl-glycyl-D-glutamyl-L-lysyl-L-alanyl-D-alanine) 1e-05 to 0.0006 M

Reaction: Undecaprenyl phosphate + UDP-N-acetylmuramoyl-glycyl-D-glutamyl-L-lysyl-L-alanyl-D-alanine <-> UMP + Undecaprenyl-diphospho-N-acetylmuramoyl-glycyl-D-glutamyl-L-lysyl-L-alanyl-D-alanine (SABIO-RK)
MetaNetX Reaction: MNXR133894